zinc chloride
Crassostrea virginica, Comparative Toxicogenomics Database, MeSH C016837

Effects on cell and tissue processes:
- zinc chloride results in increased glutathione peroxidase activity, in Hepatopancreas (PMID 30743167)
- zinc chloride results in increased lipid catabolic process, in Hepatopancreas (PMID 30743167)
